# Glutaric acidemia
KEGG disease H00178
Category: Inherited metabolic disorder

Glutaric aciduria type I (GA1) is an autosomal recessive disorder resulting from a deficiency of glutaryl-CoA dehydrogenase leading to an accumulation of glutaric and 3-hydroxyglutaric acids and secondary carnitine deficiency. Glutaric aciduria type II (GA2), also known as multiple acyl-CoA dehydrogenase deficiency (MADD), is caused by a deficiency of either electron transport flavoprotein or of electron transport flavoprotein oxoreductase.

Genes
- (GA1) GCDH (glutaryl-CoA dehydrogenase)
- (GA2A) ETFA (electron transfer flavoprotein subunit alpha)
- (GA2B) ETFB (electron transfer flavoprotein subunit beta)
- (GA2C) ETFDH (electron transfer flavoprotein dehydrogenase)
- (GA3) SUGCT (succinyl-CoA:glutarate-CoA transferase)

Pathways
- Fatty acid degradation (hsa00071)
- Tryptophan metabolism (hsa00380)
- Lysine degradation (hsa00310)

Networks
- Lysine degradation (nt06036)

Parent group
- Secondary hyperammonemia

Subgroups
- Glutaryl-CoA dehydrogenase deficiency (GA1)
- Multiple acyl-CoA dehydrogenase deficiency (GA2/MADD)
- Glutaryl-CoA oxidase deficiency (GA3)

Classification
- Human diseases in ICD-11 classification > 05 Endocrine, nutritional or metabolic diseases > Metabolic disorders > Inborn errors of metabolism > 5C50  Inborn errors of amino acid or other organic acid metabolism
- Pathway-based classification of diseases > Amino acid metabolism > nt06036  Lysine degradation

Cross-references
- ICD-11: 5C50.E1
- MeSH: D054069 C536833
- OMIM: 231670 231680 231690

References
- Gordon N. Glutaric aciduria types I and II. Brain Dev 28:136-40 (2006) doi:10.1016/j.braindev.2005.06.010
- Busquets C et al. Glutaryl-CoA dehydrogenase deficiency in Spain: evidence of two groups of patients, genetically, and biochemically distinct. Pediatr Res 48:315-22 (2000) PMID:10960496 [GCDH]
- White RA et al. Assignment of Etfdh, Etfb, and Etfa to chromosomes 3, 7, and 13: the mouse homologs of genes responsible for glutaric acidemia type II in human. Genomics 33:131-4 (1996) PMID:8617498 [ETFA, ETFB, ETFDH]
- Marlaire S et al. C7orf10 encodes succinate-hydroxymethylglutarate CoA-transferase, the enzyme that converts glutarate to glutaryl-CoA. J Inherit Metab Dis 37:13-9 (2014) PMID:23893049 [SUGCT]
